Organism: Listeria welshimeri serovar 6b (strain ATCC 35897 / DSM 20650 / CCUG 15529 / CIP 8149 / NCTC 11857 / SLCC 5334 / V8)

Sub-pathway: isopentenyl diphosphate from 1-deoxy-D-xylulose 5-phosphate
Step 1 of 6: 1-deoxy-D-xylulose 5-phosphate reductoisomerase, gene dxr (lwe1332), UniProt A0AIB8, EC 1.1.1.267
  1-deoxy-D-xylulose 5-phosphate + NADPH + H(+) => 2-C-methyl-D-erythritol 4-phosphate + NADP(+) [RHEA:13717]
  Cofactors: Mg(2+), Mn(2+)
  Function: Catalyzes the NADPH-dependent rearrangement and reduction of 1-deoxy-D-xylulose-5-phosphate (DXP) to 2-C-methyl-D-erythritol 4-phosphate (MEP).
  Evidence for the pathway: by sequence model
Step 3 of 6: 4-diphosphocytidyl-2-C-methyl-D-erythritol kinase, gene ispE (lwe0159), UniProt A0AEZ5, EC 2.7.1.148
  4-CDP-2-C-methyl-D-erythritol + ATP = 4-CDP-2-C-methyl-D-erythritol 2-phosphate + ADP + H(+) [RHEA:18437]
  Evidence for the pathway: by sequence model

Pathway: isopentenyl diphosphate biosynthesis via DXP pathway (isoprenoid biosynthesis) in Listeria welshimeri serovar 6b (strain ATCC 35897 / DSM 20650 / CCUG 15529 / CIP 8149 / NCTC 11857 / SLCC 5334 / V8).
